Reaction: D-mannose (MNXM1364107) + (alpha-D-mannosyl)5-beta-D-mannosyl-diacetylchitobiosyl-L-asparagine (protein) (MNXM7932) = (alpha-D-mannosyl)6-beta-D-mannosyl-diacetylchitobiosyl-L-asparagine (protein) (MNXM6537) + H2O (WATER)
Not balanced or not checked.
Compounds:
- D-mannose (MNXM1364107; chebi:4208), C6H12O6, charge 0, SMILES OC[C@H]1OC(O)[C@@H](O)[C@@H](O)[C@@H]1O
- (alpha-D-mannosyl)5-beta-D-mannosyl-diacetylchitobiosyl-L-asparagine (protein) (MNXM7932; biggM:m5masnC)
- (alpha-D-mannosyl)6-beta-D-mannosyl-diacetylchitobiosyl-L-asparagine (protein) (MNXM6537; biggM:m6masnC)
- H2O (WATER; mnx:WATER), H2O, charge 0, SMILES [H]O[H]

The same reaction in each source database:
- BiGG: (alpha-D-mannosyl)5-beta-D-mannosyl-diacetylchitobiosyl-L-asparagine (protein) + D-Mannose = H2O H2O + (alpha-D-mannosyl)6-beta-D-mannosyl-diacetylchitobiosyl-L-asparagine (protein)

Names: Mannosyl-oligosaccharide 1,2-alpha-mannosidase, Golgi apparatus

Source identifiers: BiGG MM6bg
MetaNetX MNXR101645
